EC 1.1.3.38: vanillyl-alcohol oxidase (BRENDA) (part 3 of 3)
Reaction: Vanillyl alcohol + O2 = Vanillin + H2O2

Protein in Penicillium simplicissimum CBS170.90: VAOA (P56216) (CBS170.90) [Benen 1998]

References:
[Benen 1998] Benen, J.A.E.; Sanchez-Torres, P.; Wagemaker, M.J.; Fraaije, M.W.; van Berkel, W.J.; Visser, J. Molecular cloning, sequencing, and heterologous expression of the vaoA gene from Penicillium simplicissimum CBS 170.90 encoding vanillyl-alcohol oxidase (1998), J. Biol. Chem., 273, 7865-7872.